Regulated entity: TNFAIP8L2
Type: protein
Organism: Homo sapiens
Identifier: Q6P589
Protein name: Tumor necrosis factor alpha-induced protein 8-like protein 2

Curated causal relations that act on it:
MAP3K7 (Mitogen-activated protein kinase kinase kinase 7) destabilizes TNFAIP8L2 by phosphorylation at Ser3 (sFSSKSLA).
  Evidence (PMID 32188758; Homo sapiens, HEK-293 cell; done): TAK1 phosphorylated the Ser3 in the noncanonical degron motif of TIPE2 to trigger its interaction with β-TrCP for subsequent ubiquitination and degradation.